MNXR137932: cytochrome oxidase cbb3 (Ubiquinol-8: 2 protons)

Reaction: 4 PMF (MNXM01) [side 1] + 2 cytochrome-cbb-ox (MNXM164698) [side 2] + 2 H2O (WATER) [side 2] = 4 PMF (MNXM01) [side 2] + 2 cytochrome-cbb-red (MNXM164699) [side 2] + O2 (MNXM735438) [side 2]
Not balanced or not checked. Transport between compartments.
Compounds:
- PMF (MNXM01; mnx:PMF), H, charge 1, SMILES [H+]
- cytochrome-cbb-ox (MNXM164698; seedM:cpd18081)
- H2O (WATER; mnx:WATER), H2O, charge 0, SMILES [H]O[H]
- cytochrome-cbb-red (MNXM164699; seedM:cpd18082)
- O2 (MNXM735438; chebi:15379), O2, charge 0, SMILES O=O

The same reaction in each source database:
- ModelSEED rxn14426 (cytochrome oxidase cbb3 (Ubiquinol-8: 2 protons)): 0.5 O2 [inside] + 4 H+ [inside] + cytochrome-cbb-red [inside] = H2O [inside] + 2 H+ [outside] + cytochrome-cbb-ox [inside]
